Polypeptide chain elongation in Sinorhizobium fredii (strain NBRC 101917 / NGR234)

Class: Protein biosynthesis

Member: Elongation factor P, gene efp (NGR_c36150), UniProt C3MCN8
  Location: Cytoplasm
  Function: Involved in peptide bond synthesis. Stimulates efficient translation and peptide-bond synthesis on native or reconstituted 70S ribosomes in vitro. Probably functions indirectly by altering the affinity of the ribosome for aminoacyl-tRNA, thus increasing their reactivity as acceptors for peptidyl transferase.
  Evidence for the pathway: by sequence model
